Pathway: GMP biosynthesis
Organism: Borrelia garinii subsp. bavariensis (strain ATCC BAA-2496 / DSM 23469 / PBi) (Borreliella bavariensis)

Class: Purine metabolism

Sub-pathway: GMP from XMP (L-Gln route)
Step 1 of 1: GMP synthase [glutamine-hydrolyzing], gene guaA (BGB17), UniProt Q6ASN4, EC 6.3.5.2
  XMP + L-glutamine + ATP + H2O = GMP + L-glutamate + AMP + diphosphate + 2 H(+) [RHEA:11680]
  Function: Catalyzes the synthesis of GMP from XMP.
  Evidence for the pathway: by sequence model
